Diminished survival of naive B lymphocytes
Key event 2394, AOP-Wiki

Level of organisation: Cellular
Upstream events: Inhibition, Nuclear factor kappa B (NF-kB)
Downstream events: Diminished proliferation of activated B lymphocytes

Part of:
- PPARgamma activation leads to a diminished vaccine response (AOP 618, as key event)